Curated chemical-gene interactions, Comparative Toxicogenomics Database
Organism: Homo sapiens

The compound results in decreased activity of protein:
- MPO (PMID 7772042)

Interactions in context:
- the compound inhibits the reaction [MPO protein results in increased oxidation of 3,3',5,5'-tetramethylbenzidine] (PMID 7772042)

Compound: benzoylhydrazine (MeSH C006712)
